Relations of Homo sapiens DNAAF1 in Comparative Toxicogenomics Database, through Pathway Commons

DNAAF1 is affected by (+)-catechin [PMID 24763279]; 17beta-estradiol [PMID 19619570]; 2,3,7,8-tetrachlorodibenzodioxine [PMID 19619570, 32109520]; N(alpha)-methyl-L-tryptophan [PMID 22595364, 31054353]; S-(1,2-dichlorovinyl)-L-cysteine [PMID 35811015]; aristolochic acid A [PMID 33212167]; benzo[a]pyrene [PMID 22316170]; butane-2,3-dione [PMID 30710127]; carbamazepine [PMID 25979313]; cyclosporin A [PMID 27989131]; ivermectin [PMID 32959892]; lipopolysaccharide [PMID 18192897, 35811015]; pentane-2,3-dione [PMID 30710127]; protein kinase inhibitor [PMID 28003376]; valproic acid [PMID 29154799].